YrkD regulon
Bacillus cereus ATCC 14579, RegPrecise 3

Biological process: Multidrug resistance
Regulator family: CsoR
Regulator locus tag: BC0792
Regulog: YrkD - Bacillales
Regulator type: Transcription factor
Regulation mode: repressor
Size: 9 genes in 5 operons
Method: comparative genomics reconstruction; positions are relative to the first gene's start codon

Regulated operons:
- yrkD. Site: ATACCCTATAGGGTAT at -71 (score 5). Genes: yrkD (BC0792): Transcriptional regulator, RcnR family.
- BC0791. Site: ATACCCATACAGGTAT at -68 (score 5.8). Genes: BC0791: CoA-disulfide reductase (EC 1.8.1.14) / Rhodanese domain protein.
- yrkF. Site: ATACCCCTACAGGTAT at -29 (score 5.8). Genes: yrkF (BC0793): Rhodanese-like domain protein.
- yrkE-yrkJ. Site: ATACCCCTATAGGTAA at -32 (score 5.4). Genes: yrkE (BC0798): Putative sulfur reduction protein; yrkJ (BC0799): Predicted permease.
- yrkH-yrkI-BC0796-BC0797. Site: ATACCTATGGGGGTAA at -20 (score 5). Genes: yrkH (BC0794): Zn-dependent hydroxyacylglutathione hydrolase / Rhodanese-like domain protein; yrkI (BC0795): Rhodanese-like domain protein; BC0796: Rhodanese-like domain protein; BC0797: Rhodanese-like domain protein.
